Abhd11 (MGI:MGI:1916008)
Organism: Mus musculus
Type: Gene Ontology causal activity model

Other statements:
- Abhd11 (located in mitochondrion) [high throughput direct assay: PMID 18614015]